# RASAL2 (RAS protein activator like 2)

Organism: Homo sapiens
Source: PhosphoSitePlus regulatory sites

Modified sites with a known effect (2):
- S237 phosphorylation: PKLKESRsHESLLSP | process: carcinogenesis, induced | PMID 31759919
- S351 phosphorylation: TLFARTTsKTKADNI | domain C2 | function: molecular association, regulation | process: carcinogenesis, induced; autophagy, induced | protein binding: beclin 1 (induced); PIK3C3 (induced); ATG14 (induced) | note: binding to PIK3C3 induces PIK3C3 bindidng to PtdIns | PMID 33563064

Protein type: GAP; GAP, Ras
UniProt: Q9UJF2-2
